EAF2: innate immunity interactions
Curated in InnateDB. Organism: Homo sapiens.

BIRC2 interacts with EAF2 (physical association). two hybrid, PMID 25416956
TRIM23 interacts with EAF2 (physical association). two hybrid, PMID 25416956